Left side:
- CTP [CTP(4−)] (outside): CHEBI:37563; formula C9H12N3O14P3, charge -4; SMILES Nc1ccn([C@@H]2O[C@H](COP(=O)([O-])OP(=O)([O-])OP(=O)([O-])[O-])[C@@H](O)[C@H]2O)c(=O)n1
- CMP [cytidine 5'-monophosphate(2−)] (inside): CHEBI:60377; formula C9H12N3O8P, charge -2; SMILES Nc1ccn([C@@H]2O[C@H](COP(=O)([O-])[O-])[C@@H](O)[C@H]2O)c(=O)n1
Right side:
- CTP [CTP(4−)] (inside): CHEBI:37563; formula C9H12N3O14P3, charge -4; SMILES Nc1ccn([C@@H]2O[C@H](COP(=O)([O-])OP(=O)([O-])OP(=O)([O-])[O-])[C@@H](O)[C@H]2O)c(=O)n1
- CMP [cytidine 5'-monophosphate(2−)] (outside): CHEBI:60377; formula C9H12N3O8P, charge -2; SMILES Nc1ccn([C@@H]2O[C@H](COP(=O)([O-])[O-])[C@@H](O)[C@H]2O)c(=O)n1
Reaction SMILES (left to right): NC1=NC(=O)N([C@@H]2O[C@H](COP(=O)([O-])OP(=O)([O-])OP(=O)([O-])[O-])[C@@H](O)[C@H]2O)C=C1.NC1=NC(=O)N([C@@H]2O[C@H](COP(=O)([O-])[O-])[C@@H](O)[C@H]2O)C=C1>>NC1=NC(=O)N([C@@H]2O[C@H](COP(=O)([O-])OP(=O)([O-])OP(=O)([O-])[O-])[C@@H](O)[C@H]2O)C=C1.NC1=NC(=O)N([C@@H]2O[C@H](COP(=O)([O-])[O-])[C@@H](O)[C@H]2O)C=C1
Status: approved, transport across a membrane, chemically balanced.

Enzymes curated in Swiss-Prot (2 proteins, 2 organisms):
- Homo sapiens (Human): SLC25A36, Solute carrier family 25 member 36 (Q96CQ1; experimental; PMID:25320081)
- Mus musculus (Mouse): Slc25a36, Solute carrier family 25 member 36 (Q922G0; by similarity)

Literature: PMID:25320081

These participants make up RHEA:73603: CTP(out) + CMP(in) = CTP(in) + CMP(out)
